A glycan

## Properties
* Mass: 2573.4
* Composition: (Gal)2 (GlcNAc)5 (LFuc)1 (Man)3 (Neu5Ac)2

Name of this glycan: Immunoglobulins
KEGG glycan G11703
Also called: (Gal)2 (GlcNAc)5 (LFuc)1 (Man)3 (Neu5Ac)2

## References
* Saba JA et al. A study of immunoglobulin G glycosylation in monoclonal and polyclonal species by electrospray and matrix-assisted laser desorption/ionization mass spectrometry. Anal Biochem 305:16-31 (2002) PMID:12018942
